rpl6 (ZFIN:ZDB-GENE-030131-8671)
GO-CAM causal activity model. Organism: Danio rerio.

Annotated activities:
- rpl6 acts causally upstream of or within pancreas development [mutant phenotype: PMID 23697888]
- rpl6 acts causally upstream of or within chordate embryonic development [mutant phenotype: PMID 17183665]